# ArgR regulon

Organism: Aeromonas salmonicida subsp. salmonicida A449
Source: RegPrecise 3
Regulator type: Transcription factor
Regulation mode: repressor (activator)
Size: 17 genes in 7 operons
Method: comparative genomics reconstruction; positions are relative to the first gene's start codon

Regulated operons:
Operon argA
  Sites: AATCAATATTTAGTCTTT at -79 (score 3.9); TGTGAATTTATTTTCATA at -58 (score 4.6)
  argA (ASA_2577): N-acetylglutamate synthase (EC 2.3.1.1)
Operon artP-artI-artQ-artM
  Sites: TCTGCATATTGATTCAAA at -89 (score 4.3); TTTGAAAACTTATTCAAT at -26 (score 4)
  artP (ASA_0655): Arginine ABC transporter, ATP-binding protein
  artI (ASA_0656): Arginine ABC transporter, substrate-binding protein
  artQ (ASA_0657): Arginine ABC transporter, permease protein 1
  artM (ASA_0658): Arginine ABC transporter, permease protein 2
Operon argE
  Sites: AAAGAATATTAATGCACT at -73 (score 4.4); TTTGCATTTGTATTTTCT at -52 (score 4.3)
  argE (ASA_0577): Acetylornithine deacetylase (EC 3.5.1.16)
Operon argR
  Sites: ATTGAATAAGTTTTCAAA at -193 (score 4.7); TTTGAATCAATATGCAGA at -130 (score 4.5)
  argR (ASA_0654): Arginine metabolism transcriptional regulator ArgR
Operon argC-argB-argF-argG-argH
  Sites: AGAAAATACAAATGCAAA at -244 (score 3.9); AGTGCATTAATATTCTTT at -223 (score 5)
  argC (ASA_0578): N-acetyl-gamma-glutamyl-phosphate reductase (EC 1.2.1.38)
  argB (ASA_0579): Acetylglutamate kinase (EC 2.7.2.8)
  argF (ASA_0580): Ornithine carbamoyltransferase (EC 2.1.3.3)
  argG (ASA_0581): Argininosuccinate synthase (EC 6.3.4.5)
  argH (ASA_0582): Argininosuccinate lyase (EC 4.3.2.1) / N-acetylglutamate synthase (EC 2.3.1.1)
Operon proV-proW-proX
  Site: TTAAAATCAATATGTTAT at -145 (score 3.8)
  proV (ASA_0933): Glycine betaine/L-proline ABC transporter, ATP-binding protein
  proW (ASA_0934): Glycine betaine/L-proline ABC transporter, permease protein
  proX (ASA_0935): Glycine betaine/L-proline ABC transporter, substrate-binding protein
Operon carA-carB
  Site: ATTGAATTTAGATGCATT at -174 (score 4.8)
  carA (ASA_1648): Carbamoyl-phosphate synthase small chain (EC 6.3.5.5)
  carB (ASA_1649): Carbamoyl-phosphate synthase large chain (EC 6.3.5.5)

Biological process: Arginine degradation; Arginine biosynthesis
Effector: Arginine
Regulator family: ArgR
Regulator locus tag: ASA_0654
Regulog: ArgR - Psychromonadaceae/Aeromonadales
